Rdh16 (MGI:MGI:1201375)
GO-CAM causal activity model. Organism: Mus musculus.

Annotated activities:
- Rdh16 has all-trans-retinol dehydrogenase (NAD+) activity [PMID 11876656]
- Rdh16 has identical protein binding; input Rdh16 [PMID 16223484]
- Rdh16 acts causally upstream of or within 9-cis-retinoic acid biosynthetic process [PMID 11876656]
Other statements:
- Rdh16 (located in endoplasmic reticulum lumen) [PMID 16223484]
- Rdh16 (located in organelle membrane) [PMID 16223484]
- all-trans-retinol dehydrogenase (NAD+) activity